Early immune suppression leads to uncontrolled mite proliferation and potent host inflammatory responses in a porcine model of crusted versus ordinary scabies
Early immune suppression leads to uncontrolled mite proliferation and potent host inflammatory responses in a porcine model of crusted versus ordinary scabies. Sajad A. Bhat, et al. PLoS Negl Trop Dis. 2020 Sep;14(9):e0008601. PMC7508399, F5

The differentially expressed genes included are those which showed ≥ ± 2 fold change in expression with p < 0.05. Individual nodes represent protein functions with relationships represented by edges. Nodes coloured by gene expression with pink indicate up- regulated genes.

Possible Homo sapiens genes, matched automatically to the figure's text: CS, CD86, CD80, CD28, RXRA, MEF2D
Possible Mus musculus genes, matched automatically to the figure's text: Cs, Cd86, Cd80, ag, Cd28, Rxra, Mef2d
